Proposed model for the evolution of nitrogenase metal specificity from an ancestral, alternative, and/or simplified pathway for Mo‐cofactor incorporation
Reconstructing the evolutionary history of nitrogenases: Evidence for ancestral molybdenum‐cofactor utilization. Amanda K. Garcia, et al. Geobiology. 2020 May;18(3):394-411. PMC7216921, Figure 7

Proposed model for the evolution of nitrogenase metal specificity from an ancestral, alternative, and/or simplified pathway for Mo‐cofactor incorporation. Full description of stages (a–d) in the evolution of nitrogenase metal dependence is provided in the main text (Section 4.2). Possible alternative pathway for nitrogenase Mo‐cofactor synthesis indicated in stages (a–b). Phases (a–d) are also mapped to analyzed ancestors within the nitrogenase phylogeny. The presence of NifB, NifE, and NifN in represented taxa indicated next to each clade of the phylogeny (F‐Mc clade has only one species that harbors NifN)
